Reaction: NAD+ + 3-Isopropylmalate <-> NADH + H+ + CO2 + 4-Methyl-2-oxopentanoate (SABIO-RK)

Escherichia coli: 3-isopropylmalate dehydrogenase (EC 1.1.1.85), leuB (P30125). Source: Purification, catalytic properties and thermostability of 3-isopropylmalate dehydrogenase from Escherichia coli (PMID 9003442).
  3-Isopropylmalate + NAD+ => CO2 + NADH + 4-Methyl-2-oxopentanoate + H+; activated by K+; cofactor Mn2+; recombinant; 40 °C; concentration(3-Isopropylmalate) 0 to 0.0004 M, kcat/Km(3-Isopropylmalate) 6.56e+05 M^-1 s^-1, kcat 69 s^-1, concentration(NAD+) 0 to 0.0008 M, Km(NAD+) 0.000321 M, concentration(K+) 0.3 M, Km(3-Isopropylmalate) 0.000105 M, concentration(Mn2+) 0.0002 M
Methanocaldococcus jannaschii: 3-isopropylmalate dehydrogenase (EC 1.1.1.85), leuB (Q58130). Source: Enzymology and evolution of the pyruvate pathway to 2-oxobutyrate in Methanocaldococcus jannaschii (PMID 17449626).
  NAD+ + 3-Isopropylmalate => H+ + NADH + 4-Methyl-2-oxopentanoate + CO2; rate law Michaelis-Menten; recombinant; pH 8.5, 60 °C; concentration(unknown compound) 0.0025 mg/ml, Km(3-Isopropylmalate) 2.4e-05 ± 3e-06 M, concentration(NAD+) 0.005 M, kcat/Km(3-Isopropylmalate) 8.8e+04 M^-1 s^-1
Thermus thermophilus: 3-isopropylmalate dehydrogenase (EC 1.1.1.85), leuB (Q5SIY4). Source: Purification, catalytic properties and thermostability of 3-isopropylmalate dehydrogenase from Escherichia coli (PMID 9003442).
  NAD+ + 3-Isopropylmalate => H+ + CO2 + 4-Methyl-2-oxopentanoate + NADH; activated by K+; cofactor Mn2+; recombinant; 60 °C; concentration(K+) 0.3 M, concentration(3-Isopropylmalate) 0 to 0.0004 M, kcat 19 s^-1, Km(3-Isopropylmalate) 4.4e-05 M, concentration(Mn2+) 0.0002 M, Km(NAD+) 0.000139 M, kcat/Km(3-Isopropylmalate) 4.28e+05 M^-1 s^-1, concentration(NAD+) 0 to 0.0008 M
  3-Isopropylmalate + NAD+ => 4-Methyl-2-oxopentanoate + NADH + CO2 + H+; activated by K+; cofactor Mn2+; recombinant; 40 °C; concentration(K+) 0.3 M, kcat/Km(3-Isopropylmalate) 2.66e+04 M^-1 s^-1, concentration(NAD+) 0 to 0.0008 M, kcat 8 s^-1, Km(3-Isopropylmalate) 0.000316 M, concentration(3-Isopropylmalate) 0 to 0.0004 M, Km(NAD+) 0.000157 M, concentration(Mn2+) 0.0002 M